Pathway: glycerol degradation via glycerol kinase pathway
Organism: Arabidopsis thaliana (Mouse-ear cress)

Class: Polyol metabolism

Sub-pathway: sn-glycerol 3-phosphate from glycerol
Step 1 of 1: Glycerol kinase, gene GLPK (At1g80460), UniProt Q9M8L4, EC 2.7.1.30
  glycerol + ATP = sn-glycerol 3-phosphate + ADP + H(+) [RHEA:21644] PMID:14756771
  Location: Cytoplasm, cytosol

Sub-pathway: glycerone phosphate from sn-glycerol 3-phosphate (anaerobic route)
Step 1 of 1: Glycerol-3-phosphate dehydrogenase SDP6, mitochondrial, gene SDP6 (At3g10370), UniProt Q9SS48, EC 1.1.5.3
  a quinone + sn-glycerol 3-phosphate => dihydroxyacetone phosphate + a quinol [RHEA:18977] PMID:12586344, PMID:18599644
  Cofactors: FAD
  Location: Mitochondrion inner membrane; Peripheral membrane protein
  Function: Required for glycerol catabolism and involved in NADH/NAD(+) homeostasis (PubMed:12586344, PubMed:18599644). Essential for postgerminative growth and seedling establishment (PubMed:18599644).
  Evidence for the pathway: curator inference
